Data on one enzyme class from the literature (BRENDA) (part 5 of 5)
Reaction: a short-chain acyl-CoA + electron-transfer flavoprotein = a short-chain trans-2,3-dehydroacyl-CoA + reduced electron-transfer flavoprotein

Organism:
- gene ACADS; Homo sapiens [Pena 2012]

Enzyme: EC 1.3.8.1: short-chain acyl-CoA dehydrogenase.

References:
[Pena 2012] Pena, L.; Angle, B.; Burton, B.; Charrow, J. Follow-up of patients with short-chain acyl-CoA dehydrogenase and isobutyryl-CoA dehydrogenase deficiencies identified through newborn screening: one centers experience (2012), Genet. Med., 14, 342-347.